Protein complexes predicted from mass spectrometry experiments, hu.MAP 3.0, confidence level 4 of 6 (1 is the highest)
Organism: Homo sapiens

Complex 09330.1: FBLL1, IREB2, UNC50, LIN28A
Complex 09331.1: GDF9, NEU1
Complex 09332.1: COPE, RPN1, COPB2, ARCN1, COPB1, COPA, COPZ1, SACM1L, COPZ2, COPG2, COPG1
Complex 09333.1: GATC, GATB, CPT2, GUF1, QRSL1, AMACR, COQ6
Complex 09334.1: SCN4A, CHST11
Complex 09335.1: PLOD2, LDHAL6B
Complex 09336.1: LGALS9, LGALS8, ABCC4, ADCY9, ITGB1, CD63, CSF3, LAMP1, ITGA4, ITGA2, LGALS3, CD58, PTPRG, ATP2B4, ITGA3, FLT4, SLC26A2, CLCN3, LUM, ITGA1, PTPRJ, ALCAM, NECTIN1, SYPL1, LGALS9B, ANO1, CD276, LGALS9C, SIGIRR, CSPG4, ATG9A, SDK1, SLC44A2, KIAA0319L, SLC15A4, TRPM4, SLC12A9, KIAA1549, SLC17A5, PTGFRN, MRC2, SLC12A6, LNPEP, HEG1, PROCR, SLC12A4, SLC12A7, SLC30A1, SLC4A7, ENPP4
Complex 09337.1: TSPYL6, RRBP1, KDM5B
Complex 09338.1: SPN, PTAFR, EIF2B2, EIF2B5, EIF2B1, GMPPA, EIF2B4, EXOG
Complex 09339.1: CYP1A1, RECQL, HPCAL4
Complex 09340.1: CCDC125, FNBP4, DDX17, LURAP1
Complex 09341.1: PAGE4, TNKS, TNKS2
Complex 09342.1: ELAVL4, DGUOK, PNRC2
Complex 09343.1: A0A0A0MRK1, ZNF92, SFSWAP, ZNF624
Complex 09344.1: PREP, SGPP2, CARHSP1
Complex 09345.1: CHEK1, TDP2, P51784, GPSM2, TCEAL1, INSC, ZUP1, SCNM1, SBNO2, KDM3A
Complex 09346.1: GALK1, PELO, SAMHD1
Complex 09347.1: PAGE1, AMPD2, DGUOK, DDX49
Complex 09348.1: B1ALY0, MYO1C, DAPK3, MYL6B, CAPZA2, MYO1E, CAMK2G, TNFAIP1, MTFR1, KCTD10, MYO5C, MYO5B, MYO5A
Complex 09349.1: C22orf39, TMEM169, FICD, ATP23
Complex 09350.1: RALGAPA2, GFOD2, RALGAPA1, RALGAPB, CARD10, GFOD1, NKIRAS2
Complex 09351.1: PDSS1, NECTIN4, C6orf62
Complex 09352.1: IL2RA, SMDT1, MCUB
Complex 09353.1: MAGEB4, MAGEB10, MAGEB18
Complex 09354.1: CCDC85C, DEMA1, PPP1R11, PPP1R37, ZFYVE9, PPP1CC, PPP1R2, PPP1CA, PPP1CB, RASSF7, PPP1R8, TP53BP2, PPP1R7, CCDC85B, CCDC181, RASIP1, KANK3, PPP1R18, CNST, ZFYVE16, LMTK2, RASSF8, KIF18A, CSRNP3, PPP1R13B, FRMD6, CSRNP1, C12orf57, CSRNP2, SH2D4A, TANC2, SHOC2
Complex 09355.1: PRPSAP2, PRPS1, LIPE
Complex 09356.1: TFCP2, ANKRD29, TFCP2L1, UBP1
Complex 09357.1: SOCS3, AMBRA1
Complex 09358.1: PIK3CD, PIK3R2, PIK3R1, PIK3CA, PIK3CB, PIK3R3, IRS2
Complex 09359.1: MGST3, TFRC, ABCD3, DHRS7B, CHSY1, MCU, RNF185, DNAJC11, CHCHD3, MTCH1, MYOF, ATP6V1H, KIDINS220
Complex 09360.1: CA6, CRYGN, B9D1
Complex 09361.1: P16619, MDK
Complex 09362.1: PAIP2, PAIP2B
Complex 09363.1: INTS5, INTS1, INTS12, INTS4, INTS9, INTS6
Complex 09364.1: SDC1, SDC4, SDC2, GPR50, USF3
Complex 09365.1: ADAMTS4, HMGCLL1
Complex 09366.1: ADAM9, EXT1, TSPAN18
Complex 09367.1: PRRG1, NEDD4, STXBP4, HECW1, ILDR1, ARRDC1, TMEM252, TMEM171, WBP1, ITCH, NEDD4L, FAIM2, PRRG4, NDFIP2, CUEDC1, WWOX, HECW2
Complex 09368.1: CSNK2A1, NKAPL, NKAP, RSRC1, ZCCHC17
Complex 09369.1: TLR5, ACOT11, ACOT12, ZBTB8A
